Peg10 (MGI:MGI:2157785)
Organism: Mus musculus
Type: Gene Ontology causal activity model

Annotated activities:
- Peg10 acts causally upstream of or within placenta development (results in development of placenta) [PMID 16341224]